lipoxin A4
Mus musculus, Comparative Toxicogenomics Database, MeSH C040527

Lipoxin A4 analog results in increased secretion of protein:
- Il4 (PMID 10377187)

Lipoxin A4 results in increased expression of mRNA:
- Socs2 (PMID 16415877)

Lipoxin A4 results in increased expression of protein:
- Socs2 (PMID 16415877)

Interactions in context:
- lipoxin A4 inhibits the reaction [Ovalbumin results in increased expression of ACTA2 mRNA] (PMID 34537180)
- lipoxin A4 inhibits the reaction [Ovalbumin results in increased expression of ACTA2 protein] (PMID 34537180)
- 2-(1-carboxy-2-(3-(3,5-dichlorobenzyl)-3H-imidazol-4-yl)ethylamino)-4-methylpentanoic acid inhibits the reaction [lipoxin A4 inhibits the reaction [lipopolysaccharide, E coli O55-B5 results in decreased expression of AGT protein alternative form]] (PMID 29969931)
- 7-Ala-angiotensin (1-7) inhibits the reaction [lipoxin A4 inhibits the reaction [lipopolysaccharide, E coli O55-B5 results in decreased expression of AGT protein alternative form]] (PMID 29969931)
- butyloxycarbonyl-phenylalanyl-leucyl-phenylalanyl-leucyl-phenylalanine inhibits the reaction [lipoxin A4 inhibits the reaction [lipopolysaccharide, E coli O55-B5 results in decreased expression of AGT protein alternative form]] (PMID 29969931)
- lipoxin A4 inhibits the reaction [lipopolysaccharide, E coli O55-B5 results in decreased expression of AGT protein alternative form] (PMID 29969931)
- AHR affects the reaction [lipoxin A4 results in increased expression of SOCS2 mRNA] (PMID 16415877)
- lipoxin A4 inhibits the reaction [Ovalbumin results in increased expression of COL1A1 mRNA] (PMID 34537180)
- lipoxin A4 inhibits the reaction [Ovalbumin results in increased expression of COL1A2 protein] (PMID 34537180)
- lipoxin A4 analog inhibits the reaction [TNF protein results in increased secretion of CXCL2 protein] (PMID 10377187)
- 2-(1-carboxy-2-(3-(3,5-dichlorobenzyl)-3H-imidazol-4-yl)ethylamino)-4-methylpentanoic acid inhibits the reaction [lipoxin A4 promotes the reaction [lipopolysaccharide, E coli O55-B5 results in increased expression of IL10 protein]] (PMID 29969931)
- 7-Ala-angiotensin (1-7) inhibits the reaction [lipoxin A4 promotes the reaction [lipopolysaccharide, E coli O55-B5 results in increased expression of IL10 protein]] (PMID 29969931)
- butyloxycarbonyl-phenylalanyl-leucyl-phenylalanyl-leucyl-phenylalanine inhibits the reaction [lipoxin A4 promotes the reaction [lipopolysaccharide, E coli O55-B5 results in increased expression of IL10 protein]] (PMID 29969931)
- lipoxin A4 promotes the reaction [lipopolysaccharide, E coli O55-B5 results in increased expression of IL10 protein] (PMID 29969931)
- lipoxin A4 inhibits the reaction [Ovalbumin results in increased expression of IL13 protein] (PMID 34537180)
- 2-(1-carboxy-2-(3-(3,5-dichlorobenzyl)-3H-imidazol-4-yl)ethylamino)-4-methylpentanoic acid inhibits the reaction [lipoxin A4 inhibits the reaction [lipopolysaccharide, E coli O55-B5 results in increased expression of IL1B protein]] (PMID 29969931)
- 7-Ala-angiotensin (1-7) inhibits the reaction [lipoxin A4 inhibits the reaction [lipopolysaccharide, E coli O55-B5 results in increased expression of IL1B protein]] (PMID 29969931)
- butyloxycarbonyl-phenylalanyl-leucyl-phenylalanyl-leucyl-phenylalanine inhibits the reaction [lipoxin A4 inhibits the reaction [lipopolysaccharide, E coli O55-B5 results in increased expression of IL1B protein]] (PMID 29969931)
- butyloxycarbonyl-phenylalanyl-leucyl-phenylalanyl-leucyl-phenylalanine inhibits the reaction [lipoxin A4 inhibits the reaction [Lipopolysaccharides results in increased expression of IL1B mRNA]] (PMID 21831303)
- butyloxycarbonyl-phenylalanyl-leucyl-phenylalanyl-leucyl-phenylalanine inhibits the reaction [lipoxin A4 inhibits the reaction [Lipopolysaccharides results in increased secretion of IL1B protein]] (PMID 21831303)
- lipoxin A4 analog inhibits the reaction [TNF protein results in increased secretion of IL1B protein] (PMID 10377187)
- lipoxin A4 inhibits the reaction [lipopolysaccharide, E coli O55-B5 results in increased expression of IL1B protein] (PMID 29969931)
- lipoxin A4 inhibits the reaction [Lipopolysaccharides results in increased expression of IL1B mRNA] (PMID 21831303)
- lipoxin A4 inhibits the reaction [Lipopolysaccharides results in increased secretion of IL1B protein] (PMID 21831303)
- lipoxin A4 inhibits the reaction [Ovalbumin results in increased expression of IL4 protein] (PMID 34537180)
- lipoxin A4 inhibits the reaction [Ovalbumin results in increased expression of IL5 protein] (PMID 34537180)
- lipoxin A4 inhibits the reaction [Lipopolysaccharides results in increased phosphorylation of MAPK1 protein] (PMID 21831303)
- lipoxin A4 inhibits the reaction [Lipopolysaccharides results in increased phosphorylation of MAPK3 protein] (PMID 21831303)
- 2-(1-carboxy-2-(3-(3,5-dichlorobenzyl)-3H-imidazol-4-yl)ethylamino)-4-methylpentanoic acid inhibits the reaction [[lipoxin A4 co-treated with lipopolysaccharide, E coli O55-B5] results in increased expression of MAS1 mRNA] (PMID 29969931)
- 2-(1-carboxy-2-(3-(3,5-dichlorobenzyl)-3H-imidazol-4-yl)ethylamino)-4-methylpentanoic acid inhibits the reaction [lipoxin A4 inhibits the reaction [lipopolysaccharide, E coli O55-B5 results in decreased expression of MAS1 protein]] (PMID 29969931)
- 7-Ala-angiotensin (1-7) inhibits the reaction [[lipoxin A4 co-treated with lipopolysaccharide, E coli O55-B5] results in increased expression of MAS1 mRNA] (PMID 29969931)
- 7-Ala-angiotensin (1-7) inhibits the reaction [lipoxin A4 inhibits the reaction [lipopolysaccharide, E coli O55-B5 results in decreased expression of MAS1 protein]] (PMID 29969931)
- butyloxycarbonyl-phenylalanyl-leucyl-phenylalanyl-leucyl-phenylalanine inhibits the reaction [[lipoxin A4 co-treated with lipopolysaccharide, E coli O55-B5] results in increased expression of MAS1 mRNA] (PMID 29969931)
- butyloxycarbonyl-phenylalanyl-leucyl-phenylalanyl-leucyl-phenylalanine inhibits the reaction [lipoxin A4 inhibits the reaction [lipopolysaccharide, E coli O55-B5 results in decreased expression of MAS1 protein]] (PMID 29969931)
- [lipoxin A4 co-treated with lipopolysaccharide, E coli O55-B5] results in increased expression of MAS1 mRNA (PMID 29969931)
- lipoxin A4 inhibits the reaction [lipopolysaccharide, E coli O55-B5 results in decreased expression of MAS1 protein] (PMID 29969931)
- 2-(1-carboxy-2-(3-(3,5-dichlorobenzyl)-3H-imidazol-4-yl)ethylamino)-4-methylpentanoic acid inhibits the reaction [lipoxin A4 inhibits the reaction [lipopolysaccharide, E coli O55-B5 results in increased activity of MPO protein]] (PMID 29969931)
- 7-Ala-angiotensin (1-7) inhibits the reaction [lipoxin A4 inhibits the reaction [lipopolysaccharide, E coli O55-B5 results in increased activity of MPO protein]] (PMID 29969931)
- butyloxycarbonyl-phenylalanyl-leucyl-phenylalanyl-leucyl-phenylalanine inhibits the reaction [lipoxin A4 inhibits the reaction [lipopolysaccharide, E coli O55-B5 results in increased activity of MPO protein]] (PMID 29969931)
- lipoxin A4 inhibits the reaction [lipopolysaccharide, E coli O55-B5 results in increased activity of MPO protein] (PMID 29969931)
- 2-(1-carboxy-2-(3-(3,5-dichlorobenzyl)-3H-imidazol-4-yl)ethylamino)-4-methylpentanoic acid inhibits the reaction [lipoxin A4 inhibits the reaction [lipopolysaccharide, E coli O55-B5 results in increased degradation of NFKBIA protein]] (PMID 29969931)
- 7-Ala-angiotensin (1-7) inhibits the reaction [lipoxin A4 inhibits the reaction [lipopolysaccharide, E coli O55-B5 results in increased degradation of NFKBIA protein]] (PMID 29969931)
- butyloxycarbonyl-phenylalanyl-leucyl-phenylalanyl-leucyl-phenylalanine inhibits the reaction [lipoxin A4 inhibits the reaction [lipopolysaccharide, E coli O55-B5 results in increased degradation of NFKBIA protein]] (PMID 29969931)
- lipoxin A4 inhibits the reaction [lipopolysaccharide, E coli O55-B5 results in increased degradation of NFKBIA protein] (PMID 29969931)
- lipoxin A4 inhibits the reaction [Lipopolysaccharides results in increased degradation of NFKBIA protein] (PMID 21831303)
- butyloxycarbonyl-phenylalanyl-leucyl-phenylalanyl-leucyl-phenylalanine inhibits the reaction [lipoxin A4 inhibits the reaction [Lipopolysaccharides results in increased expression of NOS2 mRNA]] (PMID 21831303)
- butyloxycarbonyl-phenylalanyl-leucyl-phenylalanyl-leucyl-phenylalanine inhibits the reaction [lipoxin A4 inhibits the reaction [Lipopolysaccharides results in increased expression of NOS2 protein]] (PMID 21831303)
- lipoxin A4 inhibits the reaction [Lipopolysaccharides results in increased expression of NOS2 mRNA] (PMID 21831303)
- lipoxin A4 inhibits the reaction [Lipopolysaccharides results in increased expression of NOS2 protein] (PMID 21831303)
- 2-(1-carboxy-2-(3-(3,5-dichlorobenzyl)-3H-imidazol-4-yl)ethylamino)-4-methylpentanoic acid inhibits the reaction [lipoxin A4 inhibits the reaction [lipopolysaccharide, E coli O55-B5 results in increased phosphorylation of and affects the localization of RELA protein]] (PMID 29969931)
- 7-Ala-angiotensin (1-7) inhibits the reaction [lipoxin A4 inhibits the reaction [lipopolysaccharide, E coli O55-B5 results in increased phosphorylation of and affects the localization of RELA protein]] (PMID 29969931)
- butyloxycarbonyl-phenylalanyl-leucyl-phenylalanyl-leucyl-phenylalanine inhibits the reaction [lipoxin A4 inhibits the reaction [lipopolysaccharide, E coli O55-B5 results in increased phosphorylation of and affects the localization of RELA protein]] (PMID 29969931)
- lipoxin A4 inhibits the reaction [lipopolysaccharide, E coli O55-B5 results in increased phosphorylation of and affects the localization of RELA protein] (PMID 29969931)
- lipoxin A4 inhibits the reaction [Lipopolysaccharides results in increased localization of RELA protein] (PMID 21831303)
- butyloxycarbonyl-phenylalanyl-leucyl-phenylalanyl-leucyl-phenylalanine inhibits the reaction [lipoxin A4 results in increased expression of SOCS2 mRNA] (PMID 16415877)
- lipoxin A4 inhibits the reaction [Ovalbumin results in increased phosphorylation of STAT3 protein] (PMID 34537180)
- 2-(1-carboxy-2-(3-(3,5-dichlorobenzyl)-3H-imidazol-4-yl)ethylamino)-4-methylpentanoic acid inhibits the reaction [lipoxin A4 inhibits the reaction [lipopolysaccharide, E coli O55-B5 results in increased expression of TNF protein]] (PMID 29969931)
- 7-Ala-angiotensin (1-7) inhibits the reaction [lipoxin A4 inhibits the reaction [lipopolysaccharide, E coli O55-B5 results in increased expression of TNF protein]] (PMID 29969931)
- butyloxycarbonyl-phenylalanyl-leucyl-phenylalanyl-leucyl-phenylalanine inhibits the reaction [lipoxin A4 inhibits the reaction [lipopolysaccharide, E coli O55-B5 results in increased expression of TNF protein]] (PMID 29969931)
- butyloxycarbonyl-phenylalanyl-leucyl-phenylalanyl-leucyl-phenylalanine inhibits the reaction [lipoxin A4 inhibits the reaction [Lipopolysaccharides results in increased expression of TNF mRNA]] (PMID 21831303)
- butyloxycarbonyl-phenylalanyl-leucyl-phenylalanyl-leucyl-phenylalanine inhibits the reaction [lipoxin A4 inhibits the reaction [Lipopolysaccharides results in increased secretion of TNF protein]] (PMID 21831303)
- lipoxin A4 inhibits the reaction [lipopolysaccharide, E coli O55-B5 results in increased expression of TNF protein] (PMID 29969931)
- lipoxin A4 inhibits the reaction [Lipopolysaccharides results in increased expression of TNF mRNA] (PMID 21831303)
- lipoxin A4 inhibits the reaction [Lipopolysaccharides results in increased secretion of TNF protein] (PMID 21831303)

Effects on cell and tissue processes:
- lipoxin A4 inhibits the reaction [Ovalbumin results in increased collagen fibril organization], in Lung (PMID 34537180)
- lipoxin A4 inhibits the reaction [Ovalbumin results in increased eosinophil migration], in Lung, Eosinophils (PMID 34537180)
- lipoxin A4 inhibits the reaction [[Ovalbumin results in increased inflammatory response] which results in increased eosinophil migration], in Lung, Eosinophils (PMID 34537180)
- lipoxin A4 inhibits the reaction [Ovalbumin results in increased inflammatory response], in Lung (PMID 34537180)
- lipoxin A4 inhibits the reaction [[Ovalbumin results in increased inflammatory response] which results in increased neutrophil migration], in Lung, Neutrophils (PMID 34537180)
- 2-(1-carboxy-2-(3-(3,5-dichlorobenzyl)-3H-imidazol-4-yl)ethylamino)-4-methylpentanoic acid inhibits the reaction [lipoxin A4 inhibits the reaction [lipopolysaccharide, E coli O55-B5 results in increased leukocyte migration involved in inflammatory response]], in Lung (PMID 29969931)
- 7-Ala-angiotensin (1-7) inhibits the reaction [lipoxin A4 inhibits the reaction [lipopolysaccharide, E coli O55-B5 results in increased leukocyte migration involved in inflammatory response]], in Lung (PMID 29969931)
- lipoxin A4 inhibits the reaction [lipopolysaccharide, E coli O55-B5 results in increased leukocyte migration involved in inflammatory response], in Lung (PMID 29969931)
- lipoxin A4 inhibits the reaction [Ovalbumin results in increased neutrophil migration], in Lung, Neutrophils (PMID 34537180)
- 2-(1-carboxy-2-(3-(3,5-dichlorobenzyl)-3H-imidazol-4-yl)ethylamino)-4-methylpentanoic acid inhibits the reaction [lipoxin A4 inhibits the reaction [[lipopolysaccharide, E coli O55-B5 affects reactive oxygen species metabolic process] which results in increased abundance of Reactive Oxygen Species]], in Lung (PMID 29969931)
- 7-Ala-angiotensin (1-7) inhibits the reaction [lipoxin A4 inhibits the reaction [[lipopolysaccharide, E coli O55-B5 affects reactive oxygen species metabolic process] which results in increased abundance of Reactive Oxygen Species]], in Lung (PMID 29969931)
- butyloxycarbonyl-phenylalanyl-leucyl-phenylalanyl-leucyl-phenylalanine inhibits the reaction [lipoxin A4 inhibits the reaction [[lipopolysaccharide, E coli O55-B5 affects reactive oxygen species metabolic process] which results in increased abundance of Reactive Oxygen Species]], in Lung (PMID 29969931)
- lipoxin A4 inhibits the reaction [[lipopolysaccharide, E coli O55-B5 affects reactive oxygen species metabolic process] which results in increased abundance of Reactive Oxygen Species], in Lung (PMID 29969931)
